Airway Epithelial Cell module
AsthmaMap. Organism: Homo sapiens.

Influences (the arrows give direction, not sign):
1. IFNA1; IFNA10; IFNA13 [Airway epithelial cell:extracellular] -> IFNG [Airway epithelial cell:extracellular]
2. IFNG [Airway epithelial cell:extracellular] -> CCL17 [Airway epithelial cell:extracellular]
3. IFNG [Airway epithelial cell:extracellular] -> CXCL16 [Airway epithelial cell:extracellular]
4. IFNG [Airway epithelial cell:extracellular] -> FN1 [Airway epithelial cell:extracellular]
5. IFNG [Airway epithelial cell:extracellular] -> CXCL11 [Airway epithelial cell:extracellular]
6. IFNG [Airway epithelial cell:extracellular] -> ICAM1 [Airway epithelial cell:membrane]
7. IFNG [Airway epithelial cell:extracellular] -> IFNGR1; IFNGR2 [Airway epithelial cell:membrane]
8. IFNG [Airway epithelial cell:extracellular] -> IL6 [Airway epithelial cell:extracellular]
9. IFNG [Airway epithelial cell:extracellular] -> CXCL8 [Airway epithelial cell:extracellular]
10. IFNG [Airway epithelial cell:extracellular] -> IL13RA2 [Airway epithelial cell:extracellular]
11. IFNG [Airway epithelial cell:extracellular] -> IL2RG; IL4R; IL13RA1 [Airway epithelial cell:membrane]
12. IFNG [Airway epithelial cell:extracellular] -> CXCL10 [Airway epithelial cell:extracellular]
13. IFNG [Airway epithelial cell:extracellular] -> CXCL9 [Airway epithelial cell:extracellular]
14. IFNG [Airway epithelial cell:extracellular] -> SOCS3 [Airway epithelial cell:nucleus]
15. IFNG [Airway epithelial cell:extracellular] -> TNF [Airway epithelial cell:extracellular]
16. CXCL16 [Airway epithelial cell:extracellular] -> CXCR6 [T cell:membrane]
17. CXCR6 [T cell:membrane] -> Chemotaxis of Bonzo- expressing cells [Airway epithelial cell:extracellular]
18. FN1 [Airway epithelial cell:extracellular] -> Disruption of epithelial layer restitution in asthma [Airway epithelial cell:extracellular]
19. IFNGR1; IFNGR2 [Airway epithelial cell:membrane] -> IFN-gamma signaling pathways [Airway epithelial cell:cytosol]
20. IFN-gamma signaling pathways [Airway epithelial cell:cytosol] -> MAPK1; MAPK3 [Airway epithelial cell:cytosol]
21. IFN-gamma signaling pathways [Airway epithelial cell:cytosol] -> IRF1 [Airway epithelial cell:nucleus]
22. IFN-gamma signaling pathways [Airway epithelial cell:cytosol] -> MAPK10; MAPK8; MAPK9 [Airway epithelial cell:cytosol]
23. MAPK1; MAPK3 [Airway epithelial cell:cytosol] -> CCL2 [Airway epithelial cell:cytosol]
24. MAPK1; MAPK3 [Airway epithelial cell:cytosol] -> IL2RG; IL4R; IL13RA1 [Airway epithelial cell:membrane]
25. MAPK1; MAPK3 [Airway epithelial cell:cytosol] -> CSF2 [Airway epithelial cell:extracellular]
26. MAPK1; MAPK3 [Airway epithelial cell:cytosol] -> RPS6KA5 [Airway epithelial cell:cytosol]
27. MAPK1; MAPK3 [Airway epithelial cell:cytosol] -> RPS6KA1; RPS6KA2; RPS6KA3 [Airway epithelial cell:cytosol]
28. IL2RG; IL4R; IL13RA1 [Airway epithelial cell:membrane] -> IL-4 signaling pathway [Airway epithelial cell:cytosol]
29. IL2RG; IL4R; IL13RA1 [Airway epithelial cell:membrane] -> JAK2 [Airway epithelial cell:nucleus]
30. IL2RG; IL4R; IL13RA1 [Airway epithelial cell:membrane] -> RELA;REL; NFKB1;RELB; NFKB2 [Airway epithelial cell:nucleus]
31. IL-4 signaling pathway [Airway epithelial cell:cytosol] -> MAPK1; MAPK3 [Airway epithelial cell:cytosol]
32. IL-4 signaling pathway [Airway epithelial cell:cytosol] -> RELA;REL; NFKB1;RELB; NFKB2 [Airway epithelial cell:nucleus]
33. IL-4 signaling pathway [Airway epithelial cell:cytosol] -> STAT6 [Airway epithelial cell:nucleus]
34. RELA;REL; NFKB1;RELB; NFKB2 [Airway epithelial cell:nucleus] -> CCL11 [Airway epithelial cell:extracellular]
35. RELA;REL; NFKB1;RELB; NFKB2 [Airway epithelial cell:nucleus] -> IL19 [Airway epithelial cell:extracellular]
36. RELA;REL; NFKB1;RELB; NFKB2 [Airway epithelial cell:nucleus] -> CCL17 [Airway epithelial cell:extracellular]
37. RELA;REL; NFKB1;RELB; NFKB2 [Airway epithelial cell:nucleus] -> CSF2 [Airway epithelial cell:extracellular]
38. RELA;REL; NFKB1;RELB; NFKB2 [Airway epithelial cell:nucleus] -> CXCL8 [Airway epithelial cell:extracellular]
39. RELA;REL; NFKB1;RELB; NFKB2 [Airway epithelial cell:nucleus] -> IRF1 [Airway epithelial cell:nucleus]
40. RELA;REL; NFKB1;RELB; NFKB2 [Airway epithelial cell:nucleus] -> TSLP [Airway epithelial cell:extracellular]
41. CCL11 [Airway epithelial cell:extracellular] -> Eosinophil accumulation in asthma [Airway epithelial cell:extracellular]
42. Eosinophil accumulation in asthma [Airway epithelial cell:extracellular] -> Inflammation in asthma [Airway epithelial cell:extracellular]
43. Eosinophil accumulation in asthma [Airway epithelial cell:extracellular] -> Proteases and EGFR-induced mucin synthesis in normal and asthmatic epithelium [Airway epithelial cell:extracellular]
44. Inflammation in asthma [Airway epithelial cell:extracellular] -> Inflammatory factors-induced expression of mucins and asthmatic epithelium [Airway epithelial cell:extracellular]
45. Proteases and EGFR-induced mucin synthesis in normal and asthmatic epithelium [Airway epithelial cell:extracellular] -> Eosinophil accumulation in asthma [Airway epithelial cell:extracellular]
46. IL19 [Airway epithelial cell:extracellular] -> Regulation of Th2 balance in asthma [Airway epithelial cell:extracellular]
47. Regulation of Th2 balance in asthma [Airway epithelial cell:extracellular] -> Inflammation in asthma [Airway epithelial cell:extracellular]
48. Regulation of Th2 balance in asthma [Airway epithelial cell:extracellular] -> Inflammation [Airway epithelial cell:extracellular]
49. CSF2 [Airway epithelial cell:extracellular] -> Increase survival and accumulation of neutrophil, eosinophils, dendritic cells [Airway epithelial cell:extracellular]
50. CSF2 [Airway epithelial cell:extracellular] -> Increased survival [Airway epithelial cell:extracellular]
51. Increased survival [Airway epithelial cell:extracellular] -> Netrophil accumulation in asthma [Airway epithelial cell:extracellular]
52. Increased survival [Airway epithelial cell:extracellular] -> Eosinophil accumulation in asthma [Airway epithelial cell:extracellular]
53. Increased survival [Airway epithelial cell:extracellular] -> Neutrophil accumulation in asthma [Airway epithelial cell:extracellular]
54. Netrophil accumulation in asthma [Airway epithelial cell:extracellular] -> Eosinophil accumulation in asthma [Airway epithelial cell:extracellular]
55. Netrophil accumulation in asthma [Airway epithelial cell:extracellular] -> Inflammation [Airway epithelial cell:extracellular]
56. Neutrophil accumulation in asthma [Airway epithelial cell:extracellular] -> Inflammation in asthma [Airway epithelial cell:extracellular]
57. Neutrophil accumulation in asthma [Airway epithelial cell:extracellular] -> Proteases and EGFR-induced mucin synthesis in normal and asthmatic airway epithelium [Airway epithelial cell:extracellular]
58. CXCL8 [Airway epithelial cell:extracellular] -> Neutrophil accumulation in asthma [Airway epithelial cell:extracellular]
59. CXCL8 [Airway epithelial cell:extracellular] -> Inflammatory factors-induced expression of mucins in normal and asthmatic epithelium [Airway epithelial cell:extracellular]
60. CXCL8 [Airway epithelial cell:extracellular] -> Netrophil accumulation in asthma [Airway epithelial cell:extracellular]
61. Inflammatory factors-induced expression of mucins in normal and asthmatic epithelium [Airway epithelial cell:extracellular] -> Inflammation in asthma [Airway epithelial cell:extracellular]
62. IRF1 [Airway epithelial cell:nucleus] -> CCL5 [Airway epithelial cell:extracellular]
63. IRF1 [Airway epithelial cell:nucleus] -> SOCS1 [Airway epithelial cell:nucleus]
64. CCL5 [Airway epithelial cell:extracellular] -> Eosinophil accumulation in asthma [Airway epithelial cell:extracellular]
65. SOCS1 [Airway epithelial cell:nucleus] -> STAT6 [Airway epithelial cell:nucleus]
66. STAT6 [Airway epithelial cell:nucleus] -> TNF-alpha-induced inflammatory signaling in normal and asthmatic airway epithelium [Airway epithelial cell:extracellular]
67. STAT6 [Airway epithelial cell:nucleus] -> CCL11 [Airway epithelial cell:extracellular]
68. STAT6 [Airway epithelial cell:nucleus] -> CCL26 [Airway epithelial cell:extracellular]
69. STAT6 [Airway epithelial cell:nucleus] -> IL1RL1 [Airway epithelial cell:membrane]
70. STAT6 [Airway epithelial cell:nucleus] -> TSLP [Airway epithelial cell:extracellular]
71. STAT6 [Airway epithelial cell:nucleus] -> RELA;REL; NFKB1;RELB; NFKB2 [Airway epithelial cell:nucleus]
72. CCL26 [Airway epithelial cell:extracellular] -> Eosinophil accumulation in asthma [Airway epithelial cell:extracellular]
73. IL1RL1 [Airway epithelial cell:membrane] -> Interleukins-induced inflammatory signaling in normal and asthmatic airway epithelium [Airway epithelial cell:extracellular]
74. TSLP [Airway epithelial cell:extracellular] -> Activation of dendritic cells [Airway epithelial cell:extracellular]
75. TSLP [Airway epithelial cell:extracellular] -> Disruption of apoptosis, proliferation and shedding of epithelial cells in asthma [Airway epithelial cell:extracellular]
76. TSLP [Airway epithelial cell:extracellular] -> CRLF2; IL7R [Airway epithelial cell:extracellular]
77. TSLP [Airway epithelial cell:extracellular] -> Dendritic cell activation [Airway epithelial cell:extracellular]
78. Activation of dendritic cells [Airway epithelial cell:extracellular] -> Inflammation in asthma [Airway epithelial cell:extracellular]
79. CRLF2; IL7R [Airway epithelial cell:extracellular] -> IL13 [Airway epithelial cell:extracellular]
80. IL13 [Airway epithelial cell:extracellular] -> IGF1 [Airway epithelial cell:extracellular]
81. IL13 [Airway epithelial cell:extracellular] -> IL6 [Airway epithelial cell:extracellular]
82. IL13 [Airway epithelial cell:extracellular] -> CXCL8 [Airway epithelial cell:extracellular]
83. IL13 [Airway epithelial cell:extracellular] -> IL2RG; IL4R; IL13RA1 [Airway epithelial cell:membrane]
84. IL13 [Airway epithelial cell:extracellular] -> IFN-gamma and Th2 cytokines-induced inflammatory signaling in normal and asthmatic airway epithelium [Airway epithelial cell:cytosol]
85. IGF1 [Airway epithelial cell:extracellular] -> Inflammation [Airway epithelial cell:extracellular]
86. IL6 [Airway epithelial cell:extracellular] -> Inflammation in asthma [Airway epithelial cell:extracellular]
87. IL6 [Airway epithelial cell:extracellular] -> Interleukins-induced inflammatory signaling in normal and asthmatic airway epithelium [Airway epithelial cell:extracellular]
88. IL6 [Airway epithelial cell:extracellular] -> Inflammatory factors-induced expression of mucins in normal and asthmatic epithelium [Airway epithelial cell:extracellular]
89. IL6 [Airway epithelial cell:extracellular] -> Interkleukins-induced inflammatory signaling in normal and asthmatic airway epithelium [Airway epithelial cell:extracellular]
90. Interkleukins-induced inflammatory signaling in normal and asthmatic airway epithelium [Airway epithelial cell:extracellular] -> Inflammation in asthma [Airway epithelial cell:extracellular]
91. IFN-gamma and Th2 cytokines-induced inflammatory signaling in normal and asthmatic airway epithelium [Airway epithelial cell:cytosol] -> STAT6 [Airway epithelial cell:nucleus]
92. Dendritic cell activation [Airway epithelial cell:extracellular] -> Inflammation in asthma [Airway epithelial cell:extracellular]
93. JAK2 [Airway epithelial cell:nucleus] -> IL-13 signaling via PI3K-ERK [Airway epithelial cell:nucleus]
94. JAK2 [Airway epithelial cell:nucleus] -> STAT1 [Airway epithelial cell:nucleus]
95. JAK2 [Airway epithelial cell:nucleus] -> STAT6 [Airway epithelial cell:nucleus]
96. JAK2 [Airway epithelial cell:nucleus] -> MAPK14; MAPK11; MAPK13; MAPK12 [Airway epithelial cell:cytosol]
97. IL-13 signaling via PI3K-ERK [Airway epithelial cell:nucleus] -> MAPK1; MAPK3 [Airway epithelial cell:cytosol]
98. STAT1 [Airway epithelial cell:nucleus] -> ICAM1 [Airway epithelial cell:membrane]
99. MAPK14; MAPK11; MAPK13; MAPK12 [Airway epithelial cell:cytosol] -> CCL2 [Airway epithelial cell:cytosol]
100. MAPK14; MAPK11; MAPK13; MAPK12 [Airway epithelial cell:cytosol] -> CXCL6 [Airway epithelial cell:extracellular]
101. MAPK14; MAPK11; MAPK13; MAPK12 [Airway epithelial cell:cytosol] -> CXCL1 [Airway epithelial cell:extracellular]
102. MAPK14; MAPK11; MAPK13; MAPK12 [Airway epithelial cell:cytosol] -> CXCL8 [Airway epithelial cell:extracellular]
103. MAPK14; MAPK11; MAPK13; MAPK12 [Airway epithelial cell:cytosol] -> CCL5 [Airway epithelial cell:extracellular]
104. MAPK14; MAPK11; MAPK13; MAPK12 [Airway epithelial cell:cytosol] -> CSF2 [Airway epithelial cell:extracellular]
105. MAPK14; MAPK11; MAPK13; MAPK12 [Airway epithelial cell:cytosol] -> RELA;REL; NFKB1;RELB; NFKB2 [Airway epithelial cell:nucleus]
106. CXCL6 [Airway epithelial cell:extracellular] -> Netrophil accumulation in asthma [Airway epithelial cell:extracellular]
107. CXCL1 [Airway epithelial cell:extracellular] -> Netrophil accumulation in asthma [Airway epithelial cell:extracellular]
108. CXCL1 [Airway epithelial cell:extracellular] -> Neutrophil accumulation in asthma [Airway epithelial cell:extracellular]
109. RPS6KA5 [Airway epithelial cell:cytosol] -> CREB1 [Airway epithelial cell:nucleus]
110. CREB1 [Airway epithelial cell:nucleus] -> CXCL5 [Airway epithelial cell:extracellular]
111. CREB1 [Airway epithelial cell:nucleus] -> CXCL1 [Airway epithelial cell:extracellular]
112. CREB1 [Airway epithelial cell:nucleus] -> IGF1 [Airway epithelial cell:extracellular]
113. CREB1 [Airway epithelial cell:nucleus] -> IL11 [Airway epithelial cell:extracellular]
114. CREB1 [Airway epithelial cell:nucleus] -> IL6 [Airway epithelial cell:extracellular]
115. CREB1 [Airway epithelial cell:nucleus] -> CXCL8 [Airway epithelial cell:extracellular]
116. CREB1 [Airway epithelial cell:nucleus] -> CXCL10 [Airway epithelial cell:extracellular]
117. CXCL5 [Airway epithelial cell:extracellular] -> Netrophil accumulation in asthma [Airway epithelial cell:extracellular]
118. IL11 [Airway epithelial cell:extracellular] -> Inflammation [Airway epithelial cell:extracellular]
119. CXCL10 [Airway epithelial cell:extracellular] -> CXCR3 [Leukocyte:membrane]
120. CXCL10 [Airway epithelial cell:extracellular] -> Leukocyte chemotaxis [Airway epithelial cell:extracellular]
121. Leukocyte chemotaxis [Airway epithelial cell:extracellular] -> Inflammation in asthma [Airway epithelial cell:extracellular]
122. RPS6KA1; RPS6KA2; RPS6KA3 [Airway epithelial cell:cytosol] -> CREB1 [Airway epithelial cell:nucleus]
123. MAPK10; MAPK8; MAPK9 [Airway epithelial cell:cytosol] -> IL2RG; IL4R; IL13RA1 [Airway epithelial cell:membrane]
124. MAPK10; MAPK8; MAPK9 [Airway epithelial cell:cytosol] -> SMAD2 [Airway epithelial cell:nucleus]
125. MAPK10; MAPK8; MAPK9 [Airway epithelial cell:cytosol] -> SMAD3 [Airway epithelial cell:nucleus]
126. MAPK10; MAPK8; MAPK9 [Airway epithelial cell:cytosol] -> FOS;ATF2;FOSB; JUN;FOSL1;JUND; FOSL2;JUNB [Airway epithelial cell:nucleus]
127. MAPK10; MAPK8; MAPK9 [Airway epithelial cell:cytosol] -> RELA;REL; NFKB1;RELB; NFKB2 [Airway epithelial cell:nucleus]
128. SMAD2 [Airway epithelial cell:nucleus] -> ACTA2 [Airway epithelial cell:cytosol]
129. SMAD2 [Airway epithelial cell:nucleus] -> CTGF [Airway epithelial cell:cytosol]
130. SMAD2 [Airway epithelial cell:nucleus] -> HMGA2 [Airway epithelial cell:nucleus]
131. SMAD2 [Airway epithelial cell:nucleus] -> SERPINE1 [Airway epithelial cell:cytosol]
132. SMAD2 [Airway epithelial cell:nucleus] -> SP1 [Airway epithelial cell:nucleus]
133. ACTA2 [Airway epithelial cell:cytosol] -> Epithelial to mesenchymal transition (EMT) [Airway epithelial cell:cytosol]
134. Epithelial to mesenchymal transition (EMT) [Airway epithelial cell:cytosol] -> Cell migration [Airway epithelial cell:cytosol]
135. Epithelial to mesenchymal transition (EMT) [Airway epithelial cell:cytosol] -> Lowering of the transepithelial resistance [Airway epithelial cell:cytosol]
136. Cell migration [Airway epithelial cell:cytosol] -> Wound healing [Airway epithelial cell:cytosol]
137. CTGF [Airway epithelial cell:cytosol] -> Epithelial to mesenchymal transition (EMT) [Airway epithelial cell:cytosol]
138. HMGA2 [Airway epithelial cell:nucleus] -> SNAI2 [Airway epithelial cell:nucleus]
139. HMGA2 [Airway epithelial cell:nucleus] -> SNAI1 [Airway epithelial cell:nucleus]
140. HMGA2 [Airway epithelial cell:nucleus] -> TWIST1 [Airway epithelial cell:nucleus]
141. SNAI2 [Airway epithelial cell:nucleus] -> CDH1 [Airway epithelial cell:cytosol]
142. SNAI2 [Airway epithelial cell:nucleus] -> OCLN [Airway epithelial cell:cytosol]
143. CDH1 [Airway epithelial cell:cytosol] -> Disruption of apoptosis, proliferation and shedding of epithelial cells in asthma [Airway epithelial cell:cytosol]
144. SNAI1 [Airway epithelial cell:nucleus] -> CDH1 [Airway epithelial cell:cytosol]
145. SNAI1 [Airway epithelial cell:nucleus] -> FN1 [Airway epithelial cell:cytosol]
146. SNAI1 [Airway epithelial cell:nucleus] -> MMP2 [Airway epithelial cell:cytosol]
147. SNAI1 [Airway epithelial cell:nucleus] -> MMP9 [Airway epithelial cell:cytosol]
148. SNAI1 [Airway epithelial cell:nucleus] -> OCLN [Airway epithelial cell:cytosol]
149. SNAI1 [Airway epithelial cell:nucleus] -> SNAI2 [Airway epithelial cell:nucleus]
150. SNAI1 [Airway epithelial cell:nucleus] -> VIM [Airway epithelial cell:cytosol]
151. FN1 [Airway epithelial cell:cytosol] -> Disruption of epithelial layer restitution in asthma [Airway epithelial cell:cytosol]
152. FN1 [Airway epithelial cell:cytosol] -> Epithelial to mesenchymal transition (EMT) [Airway epithelial cell:cytosol]
153. MMP2 [Airway epithelial cell:cytosol] -> Epithelial to mesenchymal transition (EMT) [Airway epithelial cell:cytosol]
154. MMP9 [Airway epithelial cell:cytosol] -> Epithelial to mesenchymal transition (EMT) [Airway epithelial cell:cytosol]
155. VIM [Airway epithelial cell:cytosol] -> Epithelial to mesenchymal transition (EMT) [Airway epithelial cell:cytosol]
156. TWIST1 [Airway epithelial cell:nucleus] -> CDH2 [Airway epithelial cell:cytosol]
157. CDH2 [Airway epithelial cell:cytosol] -> Epithelial to mesenchymal transition (EMT) [Airway epithelial cell:cytosol]
158. SERPINE1 [Airway epithelial cell:cytosol] -> Epithelial to mesenchymal transition (EMT) [Airway epithelial cell:cytosol]
159. SP1 [Airway epithelial cell:nucleus] -> ETS1 [Airway epithelial cell:nucleus]
160. ETS1 [Airway epithelial cell:nucleus] -> TNC [Airway epithelial cell:cytosol]
161. TNC [Airway epithelial cell:cytosol] -> Epithelial to mesenchymal transition (EMT) [Airway epithelial cell:cytosol]
162. SMAD3 [Airway epithelial cell:nucleus] -> ACTA2 [Airway epithelial cell:cytosol]
163. SMAD3 [Airway epithelial cell:nucleus] -> CTGF [Airway epithelial cell:cytosol]
164. SMAD3 [Airway epithelial cell:nucleus] -> HMGA2 [Airway epithelial cell:nucleus]
165. SMAD3 [Airway epithelial cell:nucleus] -> SNAI2 [Airway epithelial cell:nucleus]
166. SMAD3 [Airway epithelial cell:nucleus] -> SNAI1 [Airway epithelial cell:nucleus]
167. FOS;ATF2;FOSB; JUN;FOSL1;JUND; FOSL2;JUNB [Airway epithelial cell:nucleus] -> COL1A1 [Airway epithelial cell:cytosol]
168. FOS;ATF2;FOSB; JUN;FOSL1;JUND; FOSL2;JUNB [Airway epithelial cell:nucleus] -> FN1 [Airway epithelial cell:cytosol]
169. FOS;ATF2;FOSB; JUN;FOSL1;JUND; FOSL2;JUNB [Airway epithelial cell:nucleus] -> JAG1 [Airway epithelial cell:cytosol]
170. FOS;ATF2;FOSB; JUN;FOSL1;JUND; FOSL2;JUNB [Airway epithelial cell:nucleus] -> SERPINE1 [Airway epithelial cell:cytosol]
171. FOS;ATF2;FOSB; JUN;FOSL1;JUND; FOSL2;JUNB [Airway epithelial cell:nucleus] -> SNAI1 [Airway epithelial cell:nucleus]
172. FOS;ATF2;FOSB; JUN;FOSL1;JUND; FOSL2;JUNB [Airway epithelial cell:nucleus] -> CSF2 [Airway epithelial cell:extracellular]
173. FOS;ATF2;FOSB; JUN;FOSL1;JUND; FOSL2;JUNB [Airway epithelial cell:nucleus] -> CXCL8 [Airway epithelial cell:extracellular]
174. COL1A1 [Airway epithelial cell:cytosol] -> Epithelial to mesenchymal transition (EMT) [Airway epithelial cell:cytosol]
175. IL13RA2 [Airway epithelial cell:extracellular] -> IL13 [Airway epithelial cell:extracellular]
176. SOCS3 [Airway epithelial cell:nucleus] -> STAT6 [Airway epithelial cell:nucleus]
177. TNF [Airway epithelial cell:extracellular] -> CDH1 [Airway epithelial cell:cytosol]
178. TNF [Airway epithelial cell:extracellular] -> MMP2 [Airway epithelial cell:cytosol]
179. TNF [Airway epithelial cell:extracellular] -> MMP9 [Airway epithelial cell:cytosol]
180. TNF [Airway epithelial cell:extracellular] -> TGFB1 [Airway epithelial cell:extracellular]
181. TNF [Airway epithelial cell:extracellular] -> CCL2 [Airway epithelial cell:extracellular]
182. TNF [Airway epithelial cell:extracellular] -> CCL11 [Airway epithelial cell:extracellular]
183. TNF [Airway epithelial cell:extracellular] -> CXCL1 [Airway epithelial cell:extracellular]
184. TNF [Airway epithelial cell:extracellular] -> ICAM1 [Airway epithelial cell:membrane]
185. TNF [Airway epithelial cell:extracellular] -> IL5 [Airway epithelial cell:extracellular]
186. TNF [Airway epithelial cell:extracellular] -> IL6 [Airway epithelial cell:extracellular]
187. TNF [Airway epithelial cell:extracellular] -> CXCL10 [Airway epithelial cell:extracellular]
188. TNF [Airway epithelial cell:extracellular] -> TNFRSF1A [Airway epithelial cell:membrane]
189. TGFB1 [Airway epithelial cell:extracellular] -> CD44 [Airway epithelial cell:cytosol]
190. TGFB1 [Airway epithelial cell:extracellular] -> DDR1 [Airway epithelial cell:cytosol]
191. TGFB1 [Airway epithelial cell:extracellular] -> ITGB3 [Airway epithelial cell:cytosol]
192. TGFB1 [Airway epithelial cell:extracellular] -> TGFBR1 [Airway epithelial cell:membrane]
193. TGFB1 [Airway epithelial cell:extracellular] -> TGFBR2 [Airway epithelial cell:membrane]
194. TGFB1 [Airway epithelial cell:extracellular] -> SCGB1A1 [Airway epithelial cell:cytosol]
195. TGFB1 [Airway epithelial cell:extracellular] -> TJP1 [Airway epithelial cell:cytosol]
196. CD44 [Airway epithelial cell:cytosol] -> Epithelial to mesenchymal transition (EMT) [Airway epithelial cell:cytosol]
197. ITGB3 [Airway epithelial cell:cytosol] -> Epithelial to mesenchymal transition (EMT) [Airway epithelial cell:cytosol]
198. TGFBR1 [Airway epithelial cell:membrane] -> DAB2 [Airway epithelial cell:cytosol]
199. TGFBR1 [Airway epithelial cell:membrane] -> SMAD2 [Airway epithelial cell:nucleus]
200. TGFBR1 [Airway epithelial cell:membrane] -> SMAD3 [Airway epithelial cell:nucleus]
201. DAB2 [Airway epithelial cell:cytosol] -> MAP3K7 [Airway epithelial cell:cytosol]
202. MAP3K7 [Airway epithelial cell:cytosol] -> MAP2K4 [Airway epithelial cell:cytosol]
203. MAP3K7 [Airway epithelial cell:cytosol] -> MAP2K7 [Airway epithelial cell:cytosol]
204. MAP2K4 [Airway epithelial cell:cytosol] -> MAPK10; MAPK8; MAPK9 [Airway epithelial cell:cytosol]
205. MAP2K7 [Airway epithelial cell:cytosol] -> MAPK10; MAPK8; MAPK9 [Airway epithelial cell:cytosol]
206. TGFBR2 [Airway epithelial cell:membrane] -> TGF-beta-dependent induction of EMT via MAPK [Airway epithelial cell:cytosol]
207. TGFBR2 [Airway epithelial cell:membrane] -> DAB2 [Airway epithelial cell:cytosol]
208. TGFBR2 [Airway epithelial cell:membrane] -> TGFBR1 [Airway epithelial cell:membrane]
209. TGF-beta-dependent induction of EMT via MAPK [Airway epithelial cell:cytosol] -> MAPK14; MAPK11; MAPK13; MAPK12 [Airway epithelial cell:cytosol]
210. IL5 [Airway epithelial cell:extracellular] -> Eosinophil accumulation in asthma [Airway epithelial cell:extracellular]
211. TNFRSF1A [Airway epithelial cell:membrane] -> Ceramides signaling pathway [Airway epithelial cell:cytosol]
212. TNFRSF1A [Airway epithelial cell:membrane] -> TNF-R1 signaling pathway [Airway epithelial cell:cytosol]
213. Ceramides signaling pathway [Airway epithelial cell:cytosol] -> Ceramides [Airway epithelial cell:cytosol]
214. Ceramides [Airway epithelial cell:cytosol] -> PPP2CA; PPP2CB [Airway epithelial cell:cytosol]
215. PPP2CA; PPP2CB [Airway epithelial cell:cytosol] -> MAPK1; MAPK3 [Airway epithelial cell:nucleus]
216. MAPK1; MAPK3 [Airway epithelial cell:nucleus] -> FOS;ATF2;FOSB; JUN;FOSL1;JUND; FOSL2;JUNB [Airway epithelial cell:nucleus]
217. TNF-R1 signaling pathway [Airway epithelial cell:cytosol] -> MAP3K1 [Airway epithelial cell:cytosol]
218. MAP3K1 [Airway epithelial cell:cytosol] -> MAP2K1 [Airway epithelial cell:cytosol]
219. MAP3K1 [Airway epithelial cell:cytosol] -> MAPK10; MAPK8; MAPK9 [Airway epithelial cell:cytosol]
220. MAP3K1 [Airway epithelial cell:cytosol] -> CHUK;IKBKB [Airway epithelial cell:cytosol]
221. MAP2K1 [Airway epithelial cell:cytosol] -> MAPK1; MAPK3 [Airway epithelial cell:cytosol]
222. MAP2K1 [Airway epithelial cell:cytosol] -> MAPK1; MAPK3 [Airway epithelial cell:nucleus]
223. CHUK;IKBKB [Airway epithelial cell:cytosol] -> NFKBIA; NFKBIB; NFKBIE [Airway epithelial cell:nucleus]
224. CHUK;IKBKB [Airway epithelial cell:cytosol] -> NFKBIB; NFKBIE; NFKBIA [Airway epithelial cell:cytosol]
225. NFKBIA; NFKBIB; NFKBIE [Airway epithelial cell:nucleus] -> RELA;REL; NFKB1;RELB; NFKB2 [Airway epithelial cell:nucleus]
226. NFKBIB; NFKBIE; NFKBIA [Airway epithelial cell:cytosol] -> RELA;REL; NFKB1;RELB; NFKB2 [Airway epithelial cell:nucleus]
227. IL17A [Airway epithelial cell:extracellular] -> CSF3 [Airway epithelial cell:extracellular]
228. IL17A [Airway epithelial cell:extracellular] -> CSF2 [Airway epithelial cell:extracellular]
229. IL17A [Airway epithelial cell:extracellular] -> IL17RA [Airway epithelial cell:membrane]
230. IL17A [Airway epithelial cell:extracellular] -> IL17RC [Airway epithelial cell:membrane]
231. IL17A [Airway epithelial cell:extracellular] -> TNF [Airway epithelial cell:extracellular]
232. CSF3 [Airway epithelial cell:extracellular] -> Netrophil accumulation in asthma [Airway epithelial cell:extracellular]
233. IL17RA [Airway epithelial cell:membrane] -> MAP2K1 [Airway epithelial cell:cytosol]
234. IL17RA [Airway epithelial cell:membrane] -> MAP2K2 [Airway epithelial cell:cytosol]
235. MAP2K2 [Airway epithelial cell:cytosol] -> MAPK1; MAPK3 [Airway epithelial cell:cytosol]
236. IL17RC [Airway epithelial cell:membrane] -> IL17RA [Airway epithelial cell:membrane]
237. BMP4 [Airway epithelial cell:extracellular] -> TGFB1 [Airway epithelial cell:extracellular]
238. IL4 [Airway epithelial cell:extracellular] -> CCL5 [Airway epithelial cell:extracellular]
239. IL4 [Airway epithelial cell:extracellular] -> IGF1 [Airway epithelial cell:extracellular]
240. IL4 [Airway epithelial cell:extracellular] -> IL6 [Airway epithelial cell:extracellular]
241. IL4 [Airway epithelial cell:extracellular] -> CXCL8 [Airway epithelial cell:extracellular]
242. IL4 [Airway epithelial cell:extracellular] -> IL2RG; IL4R; IL13RA1 [Airway epithelial cell:membrane]
243. IL4 [Airway epithelial cell:extracellular] -> IFN-gamma and Th2 cytokines-induced inflammatory signaling in normal and asthmatic airway epithelium [Airway epithelial cell:cytosol]
244. IL1B [Airway epithelial cell:extracellular] -> CDH1 [Airway epithelial cell:cytosol]
245. IL1B [Airway epithelial cell:extracellular] -> MMP9 [Airway epithelial cell:cytosol]
246. IL1B [Airway epithelial cell:extracellular] -> TNC [Airway epithelial cell:cytosol]
247. TNFSF12; TNFSF12-TNFSF13 [Airway epithelial cell:extracellular] -> TNFRSF12A [Airway epithelial cell:membrane]
248. TNFRSF12A [Airway epithelial cell:membrane] -> Anti-apoptotic TNFs/NF-kB/Bcl-3 pathway [Airway epithelial cell:nucleus]
249. Anti-apoptotic TNFs/NF-kB/Bcl-3 pathway [Airway epithelial cell:nucleus] -> RELA;REL; NFKB1;RELB; NFKB2 [Airway epithelial cell:nucleus]
250. IL17F [Airway epithelial cell:extracellular] -> ICAM1 [Airway epithelial cell:membrane]
251. IL17F [Airway epithelial cell:extracellular] -> IL17RA [Airway epithelial cell:membrane]
252. IL17F [Airway epithelial cell:extracellular] -> IL17RC [Airway epithelial cell:membrane]
253. HRAS [Airway epithelial cell:cytosol] -> RAF1 [Airway epithelial cell:cytosol]
254. RAF1 [Airway epithelial cell:cytosol] -> MAP2K1 [Airway epithelial cell:cytosol]
255. RAF1 [Airway epithelial cell:cytosol] -> MAP2K2 [Airway epithelial cell:cytosol]
256. SMAD7 [Airway epithelial cell:cytosol] -> TGFBR1 [Airway epithelial cell:membrane]
257. Leukocyte chemotaxis [Airway epithelial cell:cytosol] -> Inflammation in asthma [Airway epithelial cell:extracellular]
258. IL-17 signaling pathways [Airway epithelial cell:cytosol] -> CHUK;IKBKB [Airway epithelial cell:cytosol]
259. IL-17 signaling pathways [Airway epithelial cell:cytosol] -> IL6 [Airway epithelial cell:extracellular]
260. IL-17 signaling pathways [Airway epithelial cell:cytosol] -> MAPK14; MAPK11; MAPK13; MAPK12 [Airway epithelial cell:cytosol]
261. SMAD4 [Airway epithelial cell:nucleus] -> ACTA2 [Airway epithelial cell:cytosol]
262. SMAD4 [Airway epithelial cell:nucleus] -> CTGF [Airway epithelial cell:cytosol]
263. SMAD4 [Airway epithelial cell:nucleus] -> HMGA2 [Airway epithelial cell:nucleus]
264. SMAD4 [Airway epithelial cell:nucleus] -> SERPINE1 [Airway epithelial cell:cytosol]
265. SMAD4 [Airway epithelial cell:nucleus] -> SMAD2 [Airway epithelial cell:nucleus]
266. SMAD4 [Airway epithelial cell:nucleus] -> SMAD3 [Airway epithelial cell:nucleus]
267. SMAD4 [Airway epithelial cell:nucleus] -> SP1 [Airway epithelial cell:nucleus]
268. TNF [Airway epithelial cell:cytosol] -> MAPK14; MAPK11; MAPK13; MAPK12 [Airway epithelial cell:cytosol]
269. NOTCH- induced EMT [Airway epithelial cell:cytosol] -> JAG1 [Airway epithelial cell:cytosol]
270. Leukocyte chemotaxis [Leukocyte:cytosol] -> Netrophil accumulation in asthma [Airway epithelial cell:extracellular]

Genes: CCL5, CXCL16, CCL11, CCL26, FN1, CXCL11, IFNA1, IFNA10, IFNA13, IFNG, CCL17, IL6, CXCL8, IL13RA2, CXCL10, CXCL9, IL13, IGF1, IL4, TSLP, CRLF2, IL7R, CXCL5, CXCL1, IL11, CSF2, CSF3, CXCL6, IL17A, IL17F, IL19, BMP4, TGFB1, IL1B, TNF, IL5, CCL2, TNFSF12, TNFSF12-TNFSF13, IL2RG, IL4R, IL13RA1, ICAM1, IFNGR1, IFNGR2, IL33R, IL17RA, IL17RC, TGFBR1, TGFBR2, TNFRSF12A, TNFRSF1A, MAPK1, MAPK3, MAPK10, MAPK8, MAPK9, MAPK14, MAPK11, MAPK13, MAPK12, CHUK, IKBKB, RPS6KA5, RPS6KA1, RPS6KA2, RPS6KA3, MAP2K1, MAP2K2, RAF1, JAG1, ACTA2, CD44, COL1A1, CCN2, DAB2, MAP3K7, CDH1, TNC, MMP9, ITGB3, MAP2K4, MAP2K7, MMP2, CDH2, SERPINE1, OCLN, SMAD7, VIM, DDR1, SCGB1A1, TJP1, MAP3K1, PPP2CA, PPP2CB, HRAS, NFKBIB, NFKBIE, NFKBIA, IRF1, RELA, REL, NFKB1, RELB, NFKB2, STAT6, SOCS3, JAK2, SOCS1, STAT1, CREB1, ETS1, HMGA2, SNAI2, SNAI1, TWIST1, SMAD2, SMAD3, FOS, ATF2, FOSB, JUN, FOSL1, JUND, FOSL2, JUNB, SP1, SMAD4, CXCR6, CXCR3